Reaction: 4-[(2-hydroxyethoxy)carbonyl]benzoate (MNXM162456) = H2O (WATER)
Not balanced or not checked.

The same reaction in each source database:
- ModelSEED: H2O = 4-[(2-hydroxyethoxy)carbonyl]benzoate

Names: poly(ethylene terephthalate) hydrolase
EC numbers: 3.1.1.101 (poly(ethylene terephthalate) hydrolase)
Source identifiers: ModelSEED rxn40702
MetaNetX MNXR183623
